cajal body
Organism: Homo sapiens
Source: Ramilowski location, location

Members (24):
AK6, ANKS1B, CDK2, DDX42, DDX46, DKC1, EAF1, ELL, FRG1, GAR1, HSPB7, LSG1, NHP2, NOP10, NPAT, PHAX, PRPF31, RDM1, SMNDC1, TGS1, TRIM22, USPL1, WRAP53, XPO1